EC 1.3.1.33: protochlorophyllide reductase (BRENDA) (part 3 of 6)

Protein in Pisum sativum: pea [Armstrong 1995, Wilks 1995, Martin 1997, Chahdi 1998, Klement 1999, Lebedev 2001, Su 2001, Selstam 2002]; pea; cv. Kelvedon Wonder [Dahlin 1999]; studied in [Lebedev 2002, Masuda 2004]; 3PCR (Q01289) [Ploescher 2009, Solymosi 2021, Sameer 2021]
Natural substrates and products in Pisum sativum: protochlorophyllide + NADPH -> chlorophyllide + NADP+ [Armstrong 1995, Wilks 1995, Chahdi 1998, Dahlin 1999, Klement 1999, Lebedev 2001, Su 2001, Selstam 2002]; protochlorophyllide + NADPH -> chlorophyllide + NADP+ (important regulatory step in chlorophyll biosynthesis) [Martin 1997]; protochlorophyllide + NADPH -> chlorophyllide + NADP+ (chlorophyll-biosynthetic pathway) [Martin 1997]; protochlorophyllide + NADPH -> chlorophyllide + NADP+ (the enzyme might be directly involved in the regulation of the metabolism of other porphyrins) [Lebedev 2002]; protochlorophyllide + NADPH -> chlorophyllide + NADP+ (constitutive enzyme) [Masuda 2004]; protochlorophyllide + NADPH + H+ -> chlorophyllide + NADP+ [Ploescher 2009]; protochlorophyllide + NADPH + H+ -> chlorophyllide a + NADP+ (the enzyme (LPOR) catalyzes a photocatalytic reaction) [Solymosi 2021]
Substrates and products in Pisum sativum: protochlorophyllide + NADPH -> chlorophyllide + NADP+ [Martin 1997, Lebedev 2002]; C8-ethyl-C13(2)-(r)-protochlorophyllide + NADPH -> ? + NADP+ (stereoisomer of the substrate) [Lebedev 2001]; protochlorophyllide a + NADPH + H+ -> chlorophyllide a + NADP+ [Masuda 2004]; chlorophyllide a + NADP+ -> protochlorophyllide + NADPH + H+ [Sameer 2021]
Cofactors in Pisum sativum: NADPH [Lebedev 2001, Selstam 2002, Lebedev 2002, Masuda 2004, Ploescher 2009]; light-dependent enzyme. Enzyme (LPOR) activity is induced by light and is fully inhibited in the dark [Solymosi 2021]
KM in Pisum sativum: 0.00027 mM for protochlorophyllide [Martin 1997]; 0.00867 mM for NADPH [Martin 1997]; 0.00018 mM for protochlorophyllide [Lebedev 2001]; 0.011 mM for NADPH [Lebedev 2001]; 0.00027 mM for protochlorophyllide a (fusion protein with maltose-binding protein) [Masuda 2004]; 0.0087 mM for NADPH (fusion protein with maltose-binding protein) [Masuda 2004]
Function in Pisum sativum: physiological function (key enzyme of chlorophyll biosynthesis in angiosperms. Photoenzyme, which catalyzes the light-activated trans-reduction of the C17-C18 double bond of the porphyrin ring of protochlorophyllides. Due to the light requirement, dark-grown angiosperms cannot synthesize chlorophyll) [Sameer 2021]
Localisation in Pisum sativum: plastid [Armstrong 1995, Wilks 1995]; cytoplasm (nuclear-encoded cytoplasmically sythesized, posttranslationally processed on import into plastids) [Wilks 1995, Martin 1997]; plastid (inner plastid membrane) [Martin 1997]; etioplast [Chahdi 1998, Dahlin 1999, Klement 1999, Su 2001, Selstam 2002, Ploescher 2009]; etioplast prolamellar body [Chahdi 1998, Selstam 2002]; chloroplast [Dahlin 1999]; etioplast prolamellar body (peripheral membrane protein) [Dahlin 1999]; plastid (plastid membrane-associated) [Dahlin 1999]; thylakoid [Dahlin 1999]; membrane [Ploescher 2009]; etioplast (the enzyme (LPOR) binds more strongly to etioplast inner membranes than to thylakoid membranes) [Solymosi 2021]; membrane (LPOR is an integral monotopic membrane protein which is permanently attached to one side of the plastid inner membrane. Tubuloreticular prolamellar body membrane, envelope membrane) [Solymosi 2021]; thylakoid (the enzyme (LPOR) binds more strongly to etioplast inner membranes than to thylakoid membranes) [Solymosi 2021]
Source tissue in Pisum sativum: seedling [Armstrong 1995, Dahlin 1999, Klement 1999, Su 2001, Selstam 2002]; culture condition:light-deprived cell [Solymosi 2021]
Subunits in Pisum sativum: dimer (recombinant fusion protein, gel filtration) [Martin 1997]; dimer (dimerization and binding of ligands (both the cofactor NADPH and substrate protochlorophyllide) are computationally investigated the sequence and structural relationships among homologous proteins are identified through database searches. The results indicate that alpha4 and alpha7 helices of monomers form the interface of NADPH:protochlorophyllide oxidoreductase dimers. On the basis of conserved residues, 11 functionally important amino acids that play important roles in binding of the enzyme to NADPH are predicted) [Sameer 2021]; monomer (the structure of enzyme (POR) protein is predicted in its monomeric and dimeric form) [Sameer 2021]
Molecular weight in Pisum sativum: 78800 Da (recombinant fusion protein, gel filtration) [Martin 1997]
Storage in Pisum sativum: 4°C, stored in elution buffer retains full activity for many weeks [Martin 1997]
Cloning in Pisum sativum: expressed in Rhodobacter capsulatus SB1003, JDA, JDB and ZY5 [Wilks 1995]; overexpressed as a fusion with maltose-binding protein in Escherichia coli using expression plasmid pKK233-2 [Martin 1997, Chahdi 1998]; mature pea POR cloned into the pAlter-1 mutagenesis vector, expressed in Escherichia coli JM109 [Dahlin 1999]; cloning of the nuclear gene [Lebedev 2001, Su 2001]; expression in Rhodobacter capsulatus mutant deficient in Bchl biosynthesis. The NADPH:protochlorophyllide oxidoreductase is integrated in the porphyrin biosynthesis network and its activity leads to the formation of photosynthetic chlorophyll proteins [Lebedev 2002]; overexpression in Escherichia coli as a fusion protein with maltose-binding protein [Masuda 2004]
Purification in Pisum sativum: recombinant fusion protein [Martin 1997]; wild-type and recombinant pea enzyme, heterologously expressed in Escherichia coli [Lebedev 2001]; isolated from pea leaves [Ploescher 2009]
Names used in Pisum sativum: POR [Chahdi 1998, Lebedev 2001, Ploescher 2009, Sameer 2021]; NADPH:protochlorophyllide oxidoreductase [Lebedev 2002, Solymosi 2021, Sameer 2021]; NADPH: protochlorophyllide oxidoreductase [Ploescher 2009]; 3PCR [Solymosi 2021]; light-dependent NADPH:protochlorophyllide oxidoreductase [Solymosi 2021]; LPOR [Solymosi 2021]; NADPH:Pchlide oxidoreductase [Solymosi 2021, Sameer 2021]

Protein in Avena sativa: oat; L., var. Pennal [Oliver 1980, Beer 1981, Oliver 1981, Griffiths 1982]; oat; L., var. Flaemmingskrone; L., var. Pennal [Luetz 1981]; oat [Haeuser 1984, Dehesh 1986a, Roeper 1987, Begley 1989, Armstrong 1995, Franck 2000, Selstam 2002]; oat; L., var Peniarth [Darrah 1990]; studied in [Dahlin 1999, Helfrich 2003]; L.cv. Pirol, var. Irlbad [Klement 1999]; P15904 [Masuda 2004]
Natural substrates and products in Avena sativa: protochlorophyllide + NADPH -> chlorophyllide + NADP+ [Oliver 1980, Beer 1981, Luetz 1981, Oliver 1981, Griffiths 1982, Haeuser 1984, Dehesh 1986a, Roeper 1987, Begley 1989, Darrah 1990, Armstrong 1995, Dahlin 1999, Franck 2000, Selstam 2002]; protochlorophyllide + NADPH -> chlorophyllide + NADP+ (key enzyme for light-dependent chlorophyll biosynthesis) [Klement 1999]; protochlorophyllide a + NADPH + H+ -> chlorophyllide a + NADP+ [Helfrich 2003]
Substrates and products in Avena sativa: protochlorophyllide + NADPH -> chlorophyllide + NADP+ [Klement 1999]; protochlorophyllide + NADPH -> chlorophyllide + NADP+ (light-dependent reaction) [Helfrich 2003]; protochlorophyllide a + NADPH + H+ -> chlorophyllide a + NADP+ [Masuda 2004]
Cofactors in Avena sativa: NADPH (no reaction with NADH) [Oliver 1981, Haeuser 1984]; NADPH [Selstam 2002, Helfrich 2003, Masuda 2004]
Metals and ions in Avena sativa: Mg2+ (removal of Mg2+ from the protochlorophyllide leads to inactivity of the compound as a substrate, activity can be restored by replacing the magnesium with zinc, whereas nickel, copper or cobalt fail to restore substrate activity) [Klement 1999]; Zn2+ (removal of Mg2+ from the protochlorophyllide leads to inactivity of the compound as a substrate, activity can be restored by replacing the magnesium with zinc, whereas nickel, copper or cobalt fail to restore substrate activity) [Klement 1999]
Inhibitors (-) in Avena sativa: 5,5'-dithiobis-(2-nitrobenzoic acid) (inhibits the regeneration of the enzyme-substrates complex, but has no effect on the photoconversion of the preformed complex) [Oliver 1980]; N-ethylmaleimide (inhibits the regeneration of the enzyme-substrates complex, but has no effect on the photoconversion of the preformed complex) [Oliver 1980]; N-ethylmaleimide [Oliver 1981]; chlorophyll c1 (competitive) [Helfrich 2003]
KM in Avena sativa: 0.00047 mM for protochlorophyllide a [Masuda 2004]
Specific activity in Avena sativa: 0.7 µmol/min/mg (prolamellar body) [Luetz 1981]; 0.8 µmol/min/mg (sonicated membranes) [Luetz 1981]; 3.3 µmol/min/mg (prothylakoid) [Luetz 1981]; 1.49 chlorophyllide synthesis/flash per mg protein [Klement 1999]
Localisation in Avena sativa: etioplast (membrane bound) [Oliver 1980, Roeper 1987]; etioplast [Beer 1981, Oliver 1981, Dehesh 1986a, Dahlin 1999, Klement 1999, Selstam 2002]; etioplast (etioplast internal membrane) [Luetz 1981, Griffiths 1982]; etioplast prolamellar body [Luetz 1981, Dehesh 1986a, Roeper 1987, Dahlin 1999, Franck 2000, Selstam 2002, Helfrich 2003, Masuda 2004]; prothylakoid [Luetz 1981]; etioplast (etioplast membrane) [Darrah 1990]
Source tissue in Avena sativa: leaf [Oliver 1980, Beer 1981, Griffiths 1982, Haeuser 1984, Dehesh 1986a]; shoot [Beer 1981]; seedling [Haeuser 1984, Dehesh 1986a, Roeper 1987, Begley 1989, Armstrong 1995, Dahlin 1999, Klement 1999, Franck 2000, Selstam 2002]; culture condition:dark-grown cell (high expression in, no light-response during greening) [Masuda 2004]; mature cell [Masuda 2004]
Molecular weight in Avena sativa: 35000 Da (covalent radioactive labelling technique, 2 labelled peptides identified, whether the 2 peptides are subunits of a polymeric reductase or represent 2 isoenzymes of the reductase remains to be established) [Oliver 1980]; 37000 Da (covalent radioactive labelling technique) [Oliver 1980]; 35000 Da (gel filtration) [Beer 1981]; 35000 Da (SDS-PAGE shows 2 closely related peptides of 35000 and 37000) [Beer 1981, Luetz 1981, Oliver 1981, Darrah 1990]; 37000 Da (gel filtration, doublet of 2 peptides of 35000 and 37000 co-purified) [Beer 1981, Oliver 1981, Roeper 1987]; 34000 Da [Oliver 1981]; 35000 Da [Roeper 1987]; 37800 Da (amino acid composition) [Roeper 1987]; 37000 Da [Begley 1989]; 41000 Da (identified with monospecific polyclonal antibody) [Darrah 1990]; 34000 Da (2 related peptides of 34000/36000) [Klement 1999]
Stability in Avena sativa: active enzyme is protected by NADPH, protochlorophyllide and glycerol [Oliver 1981]; unstable membrane-bound protein [Begley 1989]
Names used in Avena sativa: PCR [Roeper 1987]; NADPH:protochlorophyllide oxidoreductase [Helfrich 2003]; POR [Helfrich 2003]

Protein in Triticum aestivum: wheat; L. cv. Starke II, Weibuell [Dehesh 1985]; wheat [Dehesh 1986a, Valera 1987, Begley 1989, Schulz 1989, Armstrong 1995, Dahlin 1999]; studied in [Dehesh 1986b, Helfrich 1996, Lenti 2002, Solymosi 2004]; wheat; var. Avalon [Walker 1988]; wheat; L. cv. Minaret, Clovis-Maton, Avelgem-Kerkhove, Belgium [Chahdi 1998]; PORA (Q41578) [Masuda 2004, Solymosi 2021]; comparison of proteins from plants treated with norflurazon to those isolated from plants with normal carotinoid amount [Denev 2005]; cultivar Kosack [Blomqvist 2008]
Natural substrates and products in Triticum aestivum: protochlorophyllide + NADPH -> chlorophyllide + NADP+ [Dehesh 1985, Dehesh 1986a, Dehesh 1986b, Valera 1987, Walker 1988, Begley 1989, Schulz 1989, Armstrong 1995, Helfrich 1996, Chahdi 1998, Dahlin 1999]; does not accept protochlorophyllide a' or any other compounds with substituents at C-13-2 different from protochlorophyllide a [Helfrich 1996]; protochlorophyllide + NADPH + H+ -> chlorophyllide a + NADP+ (the enzyme (LPOR) catalyzes a photocatalytic reaction) [Solymosi 2021]
Substrates and products in Triticum aestivum: protochlorophyllide + NADPH -> chlorophyllide + NADP+ [Masuda 2004, Lenti 2002]; protochlorophyllide + NADPH + H+ -> chlorophyllide + NADP+ [Blomqvist 2008]
Cofactors in Triticum aestivum: NADPH (enzyme from etiolated wheat is specific for the pro-S hydrogen of NADPH) [Valera 1987]; NADPH [Masuda 2004, Lenti 2002, Blomqvist 2008]; light-dependent enzyme. Enzyme (LPOR) activity is induced by light and is fully inhibited in the dark [Solymosi 2021]
Inhibitors (-) in Triticum aestivum: Hg2+ (inhibitor causes seripous alterations of the enzyme structure resulting in the trans-localisation of NADPH within the active site pf POR) [Lenti 2002]; Hg2+ (depending on concentration it can react with any component of the NADPH:PChlide oxidoreductase macrodomains) [Solymosi 2004]
Specific activity in Triticum aestivum: 1760 pmol/mg/flash in prolamellar bodies [Dehesh 1985]
Expression in Triticum aestivum: up-regulated (LPOR-A is expressed during early phases of development when large amounts of pigments need to be synthesized quickly, while LPOR-B and LPOR-C are responsible for the bulk chlorophyll synthesis of adult or green plants) [Solymosi 2021]
Localisation in Triticum aestivum: etioplast (etioplast internal membrane) [Dehesh 1985, Walker 1988]; etioplast prolamellar body [Dehesh 1985, Dehesh 1986a, Dehesh 1986b, Schulz 1989, Helfrich 1996, Chahdi 1998, Dahlin 1999]; etioplast [Dehesh 1986a, Helfrich 1996, Chahdi 1998, Dahlin 1999, Blomqvist 2008]; prothylakoid [Chahdi 1998]; etioplast (the enzyme (LPOR) binds more strongly to etioplast inner membranes than to thylakoid membranes) [Solymosi 2021]; membrane (LPOR is an integral monotopic membrane protein which is permanently attached to one side of the plastid inner membrane. Tubuloreticular prolamellar body membrane, envelope membrane) [Solymosi 2021]; thylakoid (the enzyme (LPOR) binds more strongly to etioplast inner membranes than to thylakoid membranes) [Solymosi 2021]
Source tissue in Triticum aestivum: leaf [Dehesh 1985, Dehesh 1986a, Dehesh 1986b, Helfrich 1996, Chahdi 1998, Lenti 2002, Blomqvist 2008]; seedling [Dehesh 1986a, Dehesh 1986b, Begley 1989, Schulz 1989, Armstrong 1995, Helfrich 1996, Dahlin 1999, Solymosi 2004]; culture condition:dark-grown cell (high expression in, no light-response during greening) [Masuda 2004]; leaf (dark-grown) [Solymosi 2004]; leaf (carotinoid deficiency in norflurazon-treated leaves leads to a loser attachment of enzyme molecules to the lipid phase and its early dissociation from the membranes during the light-induced transformation of prolamellar bodies) [Denev 2005]; isoenzymes LPOR-A and LPOR-B are present in etiolated material, while LPOR-C is expressed typically in green tissues [Solymosi 2021]
Molecular weight in Triticum aestivum: 36000 Da [Dehesh 1985, Dehesh 1986a, Dehesh 1986b, Armstrong 1995, Chahdi 1998]; 37000 Da [Begley 1989]; 112000 Da (substrate-enzyme complex, gel filtration) [Chahdi 1998]; 34000 Da (SDS-PAGE) [Blomqvist 2008]
Stability in Triticum aestivum: unstable membrane-bound protein [Begley 1989]
Names used in Triticum aestivum: PCR [Valera 1987, Schulz 1989]; POR [Helfrich 1996, Chahdi 1998, Lenti 2002]; POR1 [Masuda 2004]; POR2 [Masuda 2004]; NADPH:Pchlide oxidoreductase [Solymosi 2004, Solymosi 2021]; NADPH:protochlorophyllide oxidoreductase A [Blomqvist 2008]; PORA [Blomqvist 2008]; light-dependent NADPH:protochlorophyllide oxidoreductase [Solymosi 2021]; LPOR [Solymosi 2021]; NADPH:protochlorophyllide oxidoreductase [Solymosi 2021]; POR-A [Solymosi 2021]

Protein in Rhodobacter capsulatus: studied in [Wilks 1995, Fujita 2000, Su 2001, Nomata 2005, Nomata 2006, Nomata 2008, Nomata 2016, Nomata 2013]; bchB (P26163) [Silva 2014]
Natural substrates and products in Rhodobacter capsulatus: protochlorophyllide + NADPH -> chlorophyllide + NADP+ [Wilks 1995, Fujita 2000, Su 2001]; protochlorophyllide + NADPH + H+ -> chlorophyllide a + NADP+ [Nomata 2016, Nomata 2013, Silva 2014]
Substrates and products in Rhodobacter capsulatus: protochlorophyllide + NADPH -> chlorophyllide + NADP+ [Nomata 2005]; protochlorophyllide + NADPH + H+ -> chlorophyllide + NADP+ [Nomata 2008]; the enzyme consists of an ATP-dependent reductase component, L-protein (a BchL dimer), and a catalytic component, NB-protein (a BchNeBchB heterotetramer). The L-protein transfers electrons to the NB-protein to reduce Pchlide, which is coupled with ATP hydrolysis [Nomata 2016]
Cofactors in Rhodobacter capsulatus: Ferredoxin [Nomata 2005]; NADPH [Nomata 2008, Nomata 2016, Nomata 2013, Silva 2014]; ATP [Nomata 2016]; [4Fe-4S]-center [Nomata 2016, Nomata 2013]
Metals and ions in Rhodobacter capsulatus: Iron (enzyme component L-protein contains an oxygen-sensitive 4Fe-4S cluster similar to nitrogenase Fe protein. Activity quickly disappears upon exposure to air with a half-life of 20 s) [Nomata 2006]; Fe2+ (contains two 4Fe-4S clusters) [Nomata 2008]; Mg2+ (required for activity) [Nomata 2008]
Inhibitors (-) in Rhodobacter capsulatus: nicotinamide (inhibits DPOR activity by blocking the electron transfer from the L-protein to the NB-protein subunit) [Nomata 2013]
KM in Rhodobacter capsulatus: stable enzyme assay system by mixing recombinant enzyme components L-protein and NB-protein under anaerobic conditiions [Nomata 2005]; 0.0106 mM for protochlorophyllide (pH 7.4, 34°C) [Nomata 2005]
Subunits in Rhodobacter capsulatus: x * 36000, SDS-PAGE, x * 36046, calculated, S-tagged L-protein, x * 52000, SDS-PAGE, x * 48671, calculated, S-tagged N-protein, x * 60000, SDS-PAGE, x * 57191, calculated, B-protein [Nomata 2005]; recombinant enzyme component L-protein forms a dimer, recombinant components NB-protein form a heterotetramer, gel filtration [Nomata 2005]
Molecular weight in Rhodobacter capsulatus: 36000 Da (x * 36000, SDS-PAGE, x * 36046, calculated, S-tagged L-protein, x * 52000, SDS-PAGE, x * 48671, calculated, S-tagged N-protein, x * 60000, SDS-PAGE, x * 57191, calculated, B-protein) [Nomata 2005]; 36046 Da (x * 36000, SDS-PAGE, x * 36046, calculated, S-tagged L-protein, x * 52000, SDS-PAGE, x * 48671, calculated, S-tagged N-protein, x * 60000, SDS-PAGE, x * 57191, calculated, B-protein) [Nomata 2005]; 48671 Da (x * 36000, SDS-PAGE, x * 36046, calculated, S-tagged L-protein, x * 52000, SDS-PAGE, x * 48671, calculated, S-tagged N-protein, x * 60000, SDS-PAGE, x * 57191, calculated, B-protein) [Nomata 2005]; 52000 Da (x * 36000, SDS-PAGE, x * 36046, calculated, S-tagged L-protein, x * 52000, SDS-PAGE, x * 48671, calculated, S-tagged N-protein, x * 60000, SDS-PAGE, x * 57191, calculated, B-protein) [Nomata 2005]; 57191 Da (x * 36000, SDS-PAGE, x * 36046, calculated, S-tagged L-protein, x * 52000, SDS-PAGE, x * 48671, calculated, S-tagged N-protein, x * 60000, SDS-PAGE, x * 57191, calculated, B-protein) [Nomata 2005]; 60000 Da (x * 36000, SDS-PAGE, x * 36046, calculated, S-tagged L-protein, x * 52000, SDS-PAGE, x * 48671, calculated, S-tagged N-protein, x * 60000, SDS-PAGE, x * 57191, calculated, B-protein) [Nomata 2005]
Stability in Rhodobacter capsulatus: rapid loss of activity during attempts to purify [Nomata 2005]
Storage in Rhodobacter capsulatus: enzyme in crude extracts stable for more than 6 months when maintained anaerobically at 4°C, with no significant loss of activity [Nomata 2005]
Purification in Rhodobacter capsulatus: both activities of the components protein L and proteins NB are rapidly lost during purification procedures, such as affinity chromatography with S-protein agarose. Attempts to purify the active components have so far been unsuccessful [Nomata 2005]; NB-protein component from Pchlide oxidoreductase [Nomata 2008]; Strep-Tactin column chromatography [Nomata 2016]
Names used in Rhodobacter capsulatus: DPOR [Nomata 2005, Nomata 2016, Nomata 2013]; dark-operative protochlorophyllide oxidoreductase (consists of the two components, L-protein (BchL-dimer) and NB-protein (BchN-BchBheterotetramer)) [Nomata 2008]; Pchlide oxidoreductase [Nomata 2008]; bchB (gene name of subunit) [Nomata 2016]; bchL (gene name of subunit) [Nomata 2016]; bchN (gene name of subunit) [Nomata 2016]; dark-operative protochlorophyllide oxidoreductase [Nomata 2016, Nomata 2013]; Light-dependent protochlorophyllide oxidoreductase [Silva 2014]

Protein in Chlamydomonas reinhardtii: unicellular green alga, mutant y-7 [Ford 1983]; studied in [Dahlin 1999, Fujita 2000, Heyes 2000, Su 2001, Hoeven 2016]; PORA (Q39617) [Masuda 2004, Zhang 2018]
Natural substrates and products in Chlamydomonas reinhardtii: protochlorophyllide + NADPH -> chlorophyllide + NADP+ [Ford 1983, Dahlin 1999, Fujita 2000, Heyes 2000, Su 2001]; protochlorophyllide + NADPH + H+ -> chlorophyllide a + NADP+ [Hoeven 2016]; chlorophyllide a + NADP+ <=> protochlorophyllide + NADPH + H+ [Zhang 2018]
Substrates and products in Chlamydomonas reinhardtii: protochlorophyllide + NADPH -> chlorophyllide + NADP+ [Masuda 2004]
Cofactors in Chlamydomonas reinhardtii: NADPH (stringent requirement) [Ford 1983]; NADPH [Masuda 2004, Hoeven 2016, Zhang 2018]; NADP+ [Zhang 2018]
Activators (+) in Chlamydomonas reinhardtii: protochlorophyllide (stringent requirement) [Ford 1983]
Inhibitors (-) in Chlamydomonas reinhardtii: protochlorophyllide [Hoeven 2016]
KM in Chlamydomonas reinhardtii: 0.0017 mM for protochlorophyllide (pH and temperature not specified in the publication) [Hoeven 2016]; 0.157 mM for NADPH (pH and temperature not specified in the publication) [Hoeven 2016]
kcat in Chlamydomonas reinhardtii: 0.043 s-1 for NADPH (pH and temperature not specified in the publication) [Hoeven 2016]
Function in Chlamydomonas reinhardtii: metabolism (ferredoxin-dependent biliverdin reductase, PCYA1 (EC 1.3.7.5), is a key enzyme involved in the biosynthesis of bilins, mechanism of bilin-mediated regulation of chlorophyll biosynthesis, and regulatory mechanisms of tetrapyrrole biosynthesis in Chlamydomonas reinhardtii, overview. Chlamydomonas PCYA1 uniquely interacts with light-dependent protochlorophyllide oxidoreductase LPOR (protochlorophyllide reductase, EC 1.3.1.33) via its FDBR domain, but not with ferredoxin:protochlorophyllide reductase DPOR (EC 1.3.7.7). This interaction is specific to Chlamydomonas since the Arabidopsis thaliana homologous proteins do not interact with each other, yeast two-hybrid and pull down assay analyses of protein-protein interaction) [Zhang 2018]; physiological function (light-dependent protochlorophyllide oxidoreductase (LPOR) is a rate-limiting key chlorophyll biosynthetic enzyme) [Zhang 2018]
Localisation in Chlamydomonas reinhardtii: thylakoid (thylakoid-membrane-bound) [Ford 1983]; thylakoid [Dahlin 1999]; chloroplast [Zhang 2018]
Source tissue in Chlamydomonas reinhardtii: culture condition:dark-grown cell [Masuda 2004]
Subunits in Chlamydomonas reinhardtii: monomer (1 * 36000, SDS-PAGE) [Ford 1983]
Molecular weight in Chlamydomonas reinhardtii: 32000 Da (gel filtration) [Ford 1983]; 36000 Da (gel filtration) [Ford 1983]; 36000 Da [Su 2001]
pH optimum in Chlamydomonas reinhardtii: 8.5 (mutant y-7) [Ford 1983]
Cloning in Chlamydomonas reinhardtii: expressed in Escherichia coli BL21(DE3) pLysS cells [Hoeven 2016]; the coding regions of LPOR (amino acids 35-397) is amplified from pBDCrPCYA1-FDBR vector, cloned into pGADT7 vector, and introduced into Y187 yeast cells, recombinant expression of MBP-tagged enzyme LPOR. Yeast two-hybrid and pull down assay analyses of protein-protein interaction [Zhang 2018]
Purification in Chlamydomonas reinhardtii: partially [Ford 1983]
Names used in Chlamydomonas reinhardtii: NADPH-Pchlide oxidoreductase [Ford 1983, Su 2001]; light-driven enzyme protochlorophyllide oxidoreductase [Hoeven 2016]; POR [Hoeven 2016]; Light-dependent protochlorophyllide oxidoreductase [Zhang 2018]; LPOR [Zhang 2018]; protochlorophyllide reductase [Zhang 2018]

References:
[Oliver 1980] Oliver, R.P.; Griffiths, W.T. Identification of the polypeptides of NADPH--protochlorophyllide oxidoreductase (1980), Biochem. J., 191, 277-280.
[Beer 1981] Beer, N.S.; Griffiths, W.T. Purification of the enzyme NADPH: protochlorophyllide oxidoreductase (1981), Biochem. J., 195, 83-92.
[Luetz 1981] Luetz, C.; Roeper, U.; Beer, N.S.; Griffiths, T. Sub-etioplast localization of the enzyme NADPH: protochlorophyllide oxidoreductase (1981), Eur. J. Biochem., 118, 347-353.
[Oliver 1981] Oliver, R.P.; Griffiths, W.T. Covalent labelling of the NADPH: protochlorophyllide oxidoreductase from etioplast membranes with [3H]N-phenylmaleimide (1981), Biochem. J., 195, 93-101.
[Griffiths 1982] Griffiths, W.T.; Beer, N.S. Site of synthesis of NADPH protochlorophyllide oxidoreductase in rye (Secale cereale) (1982), Plant Physiol., 70, 1014-1018.
[Ford 1983] Ford, C.; Mitchell, S.; Wang, W. Characterization of NADPH: Protochlorophyllide oxidoreductase in the y-7 and pc-1 y-7 mutants of Chlamydomonas reinhardtii (1983), Mol. Gen. Genet., 192, 290-292.
[Haeuser 1984] Haeuser, I.; Dehesh, K.; Apel, K. The proteolytic degradation in vitro of the NADPH-protochlorophyllide oxidoreductase of barley (Hordeum vulgare L.) (1984), Arch. Biochem. Biophys., 228, 577-586.
[Dehesh 1985] Dehesh, K.; Ryberg, M. The NADPH-protochlorophyllide oxidoreductase is the major protein constituent of prolamellar bodies in wheat (Triticum aestivum L.) (1985), Planta, 164, 396-399.
[Dehesh 1986a] Dehesh, K.; Klaas, M.; Haeuser, I.; Apel, K. Light-induced changes in the distribution of the 36000-Mr polypeptide of NADPH-protochlorophyllide oxidoreductase within different cellular compartments of barley (Hordeum vulgare L.) I. Localization by immunoblotting in isolated plastids and total leaf extracts (1986), Planta, 169, 162-171.
[Dehesh 1986b] Dehesh, K.; Van Cleve, B.; Ryberg, H.; Apel, K. Light-induced changes in the distribution of the 36000-Mr polypeptide of NADPH-protochlorophyllide oxidoreductase within different cellular compartments of barley (Hordeum vulgare L.) II. Lacalization by immunogold labelling in ultrathin sections (1986), Planta, 169, 172-183.
[Roeper 1987] Roeper, U.; Prinz, H.; Luetz, C. Amino acid composition of the enzyme NADPH: protochlorophyllide oxidoreductase (1987), Plant Sci., 52, 15-19.
[Valera 1987] Valera, V.; Fung, M.; Wessler, A.N.; Richards, W.R. Synthesis of 4R- and 4S-tritium labeled NADPH for the determination of the coenzyme stereospecificity of NADPH: protochlorophyllide oxidoreductase (1987), Biochem. Biophys. Res. Commun., 148, 515-520.
[Walker 1988] Walker, C.J.; Griffiths, W.T. Protochlorophyllide reductase: a flavoprotein? (1988), FEBS Lett., 239, 259-262.
[Begley 1989] Begley, T.P.; Young, H. Protochlorophyllide reductase. 1. Determination of the regiochemistry and the stereochemistry of the reduction of protochlorophyllide to chlorophyllide (1989), J. Am. Chem. Soc., 111, 3095-3096.
[Schulz 1989] Schulz, R.; Steinmueller, K.; Klaas, M.; Forreiter, C.; Rasmussen, S.; Hiller, C.; Apel, K. Nucleotide sequence of a cDNA coding for the NADPH-protochlorophyllide oxidoreductase (PCR) of barley (Hordeum vulgare L.) and its expression in Escherichia coli (1989), Mol. Gen. Genet., 217, 355-361.
[Darrah 1990] Darrah, P.M.; Kay, S.A.; Teakle, G.R.; Griffiths, W.T. Cloning and sequencing of protochlorophyllide reductase (1990), Biochem. J., 265, 789-798.
[Armstrong 1995] Armstrong, G.A.; Runge, S.; Frick, G.; Sperling, U.; Apel, K. Identification of NADPH:protochlorophyllide oxidoreductases A and B: a branched pathway for light-dependent chlorophyll biosynthesis in Arabidopsis thaliana (1995), Plant Physiol., 108, 1505-1517.
[Wilks 1995] Wilks, H.M.; Timko, M.P. A light-dependent complementation system for analysis of NADPH:protochlorophyllide oxidoreductase: identification and mutagenesis of two conserved residues that are essential for enzyme activity (1995), Proc. Natl. Acad. Sci. USA, 92, 724-728.
[Helfrich 1996] Helfrich, M.; Schoch, S.; Schaefer, W.; Ryberg, M.; Ruediger, W. Absolute configuration of protochlorophyllide a and substrate specificity of NADPH-protochlorophyllide oxidoreductase (1996), J. Am. Chem. Soc., 118, 2606-2611.
[Martin 1997] Martin, G.E.M.; Timko, M.P.; Wilks, H.M. Purification and kinetic analysis of pea (Pisum sativum L.) NADPH:protochlorophyllide oxidoreductase expressed as a fusion with maltose-binding protein in Escherichia coli (1997), Biochem. J., 325, 139-145.
[Chahdi 1998] Chahdi, M.A.O.; Schoefs, B.; Franck, F. Isolation and characterization of photoactive complexes of NADPH:protochlorophyllide oxidoreductase from wheat (1998), Planta, 206, 673-680.
[Dahlin 1999] Dahlin, C.; Aronsson, H.; Wilks, H.M.; Lebedev, N.; Sundqvist, C.; Timko, M.P. The role of protein surface charge in catalytic activity and chloroplast membrane association of the pea NADPH: protochlorophyllide oxidoreductase (POR) as revealed by alanine scanning mutagenesis (1999), Plant Mol. Biol., 39, 309-323.
[Klement 1999] Klement, H.; Helfrich, M.; Oster, U.; Schoch, S.; Rudiger, W. Pigment-free NADPH:protochlorophyllide oxidoreductase from Avena sativa L: purification and substrate specificity (1999), Eur. J. Biochem., 265, 862-874.
[Franck 2000] Franck, F.; Sperling, U.; Frick, G.; Pochert, B.; Van Cleve, B.; Apel, K.; Armstrong, G.A. Regulation of etioplast pigment-protein complexes, inner membrane architecture, and protochlorophyllide a chemical heterogeneity by light-dependent NADPH:protochlorophyllide oxidoreductases A and B (2000), Plant Physiol., 124, 1678-1696.
[Fujita 2000] Fujita, Y.; Bauer, C.E. Reconstitution of light-independent protochlorophyllide reductase from purified bchl and BchN-BchB subunits. In vitro confirmation of nitrogenase-like features of a bacteriochlorophyll biosynthesis enzyme (2000), J. Biol. Chem., 275, 23583-23588.
[Heyes 2000] Heyes, D.J.; Martin, G.E.M.; Reid, R.J.; Hunter, C.N.; Wilks, H.M. NADPH:protochlorophyllide oxidoreductase from Synechocystis: overexpression, purification and preliminary characterization (2000), FEBS Lett., 483, 47-51.
[Lebedev 2001] Lebedev, N.; Karginova, O.; McIvor, W.; Timko, M.P. Tyr275 and Lys279 Stabilize NADPH within the Catalytic Site of NADPH:Protochlorophyllide Oxidoreductase and Are Involved in the Formation of the Enzyme Photoactive State (2001), Biochemistry, 40, 12562-12574.
[Su 2001] Su, Q.; Frick, G.; Armstrong, G.; Apel, K. POR C of Arabidopsis thaliana: a third light- and NADPH-dependent protochlorophyllide oxidoreductase that is differentially regulated by light (2001), Plant Mol. Biol., 47, 805-813.
[Selstam 2002] Selstam, E.; Schelin, J.; Brain, T.; Williams, W.P. The effects of low pH on the properties of protochlorophyllide oxidoreductase and the organization of prolamellar bodies of maize (Zea mays) (2002), Eur. J. Biochem., 269, 2336-2346.
[Helfrich 2003] Helfrich, M.; Bommer, B.; Oster, U.; Klement, H.; Mayer, K.; Larkum, A.W.; Rudiger, W. Chlorophylls of the c family: absolute configuration and inhibition of NADPH:protochlorophyllide oxidoreductase (2003), Biochim. Biophys. Acta, 1605, 97-103.
[Lebedev 2002] Lebedev, N.; Timko, M.P. POR structural domains important for the enzyme activity in R. capsulatus complementation system (2002), Photosynth. Res., 74, 153-163.
[Masuda 2004] Masuda, T.; Takamiya, K.i. Novel insights into the enzymology, regulation and physiological functions of light-dependent protochlorophyllide oxidoreductase in angiosperms (2004), Photosynth. Res., 81, 1-29.
[Lenti 2002] Lenti, K.; Fodor, F.; Boddi, B. Mercury inhibits the activity of the NADPH:protochlorophyllide oxidoreductase (POR) (2002), Photosynthetica, 40, 145-151.
[Solymosi 2004] Solymosi, K.; Lenti, K.; Mysliwa-Kurdziel, B.; Fidy, J.; Strzalka, K.; Boddi, B. Hg2+ reacts with different components of the NADPH: protochlorophyllide oxidoreductase macrodomains (2004), Plant Biol., 6, 358-368.
[Nomata 2005] Nomata, J.; Swem, L.R.; Bauer, C.E.; Fujita, Y. Overexpression and characterization of dark-operative protochlorophyllide reductase from Rhodobacter capsulatus (2005), Biochim. Biophys. Acta, 1708, 229-237.
[Denev 2005] Denev, I.D.; Yahubyan, G.T.; Minkov, I.N.; Sundqvist, C. Organization of protochlorophyllide oxidoreductase in prolamellar bodies isolated from etiolated carotenoid-deficient wheat leaves as revealed by fluorescence probes (2005), Biochim. Biophys. Acta, 1716, 97-103.
[Nomata 2006] Nomata, J.; Kitashima, M.; Inoue, K.; Fujita, Y. Nitrogenase Fe protein-like Fe-S cluster is conserved in L-protein (BchL) of dark-operative protochlorophyllide reductase from Rhodobacter capsulatus (2006), FEBS Lett., 580, 6151-6154.
[Nomata 2008] Nomata, J.; Ogawa, T.; Kitashima, M.; Inoue, K.; Fujita, Y. NB-protein (BchN-BchB) of dark-operative protochlorophyllide reductase is the catalytic component containing oxygen-tolerant Fe-S clusters (2008), FEBS Lett., 582, 1346-1350.
[Blomqvist 2008] Blomqvist, L.A.; Ryberg, M.; Sundqvist, C. Proteomic analysis of highly purified prolamellar bodies reveals their significance in chloroplast development (2008), Photosynth. Res., 96, 37-50.
[Ploescher 2009] Ploescher, M.; Granvogl, B.; Reisinger, V.; Eichacker, L.A. Identification of the N-termini of NADPH: protochlorophyllide oxidoreductase A and B from barley etioplasts (Hordeum vulgare L.) (2009), FEBS J., 276, 1074-1081.
[Nomata 2016] Nomata, J.; Terauchi, K.; Fujita, Y. Stoichiometry of ATP hydrolysis and chlorophyllide formation of dark-operative protochlorophyllide oxidoreductase from Rhodobacter capsulatus (2016), Biochem. Biophys. Res. Commun., 470, 704-709.
[Hoeven 2016] Hoeven, R.; Hardman, S.J.; Heyes, D.J.; Scrutton, N.S. Cross-species analysis of protein dynamics associated with hydride and proton transfer in the catalytic cycle of the light-driven enzyme protochlorophyllide oxidoreductase (2016), Biochemistry, 55, 903-913.
[Nomata 2013] Nomata, J.; Kondo, T.; Itoh, S.; Fujita, Y. Nicotinamide is a specific inhibitor of dark-operative protochlorophyllide oxidoreductase, a nitrogenase-like enzyme, from Rhodobacter capsulatus (2013), FEBS Lett., 587, 3142-3147.
[Silva 2014] Silva, P.J. With or without light: comparing the reaction mechanism of dark-operative protochlorophyllide oxidoreductase with the energetic requirements of the light-dependent protochlorophyllide oxidoreductase (2014), PeerJ., 2, e551.
[Solymosi 2021] Solymosi, K.; Mysliwa-Kurdziel, B. The role of membranes and lipid-protein interactions in the Mg-branch of tetrapyrrole biosynthesis (2021), Front. Plant Sci., 12, 663309 .
[Zhang 2018] Zhang, W.; Zhong, H.; Lu, H.; Zhang, Y.; Deng, X.; Huang, K.; Duanmu, D. Characterization of ferredoxin-dependent biliverdin reductase PCYA1 reveals the dual function in retrograde bilin biosynthesis and interaction with light-dependent protochlorophyllide oxidoreductase LPOR in Chlamydomonas reinhardtii (2018), Front. Plant Sci., 9, 676 .
[Sameer 2021] Sameer, H.; Victor, G.; Katalin, S.; Henrik, A. Elucidation of ligand binding and dimerization of NADPH protochlorophyllide (Pchlide) oxidoreductase from pea (Pisum sativum L.) by structural analysis and simulations (2021), Proteins, 89, 1300-1314 .